EC 1.2.1.8: betaine-aldehyde dehydrogenase (BRENDA) (part 4 of 6)
Reaction: Betaine aldehyde + NAD+ + H2O = betaine + NADH + 2 H+

Gonzalez-Segura, L.; Mujica-Jimenez, C.; Munoz-Clares, R.A. Reaction of the catalytic cysteine of betaine aldehyde dehydrogenase from Pseudomonas aeruginosa with arsenite-BAL and phenylarsine oxide (2009), Chem. Biol. Interact., 178, 64-69.
Organisms: Pseudomonas aeruginosa
Natural substrates and products: betaine aldehyde + NAD(P)+ + H2O -> glycine betaine + NAD(P)H + H+
Cofactors: NAD+ (PaBADH uses NAD+ and NADP+ with similar efficiencies); NADP+ (PaBADH uses NAD+ and NADP+ with similar efficiencies)
Inhibitors (-): N-ethylmaleimide; Phenylarsine oxide (PAO); sodium meta-arsenite plus 2,3-dimercaptopropanol (arsenite-BAL)
Variants: C353A (mutant, shows similar inactivation kinetics to the wild-type enzyme); C377A (mutant, shows similar inactivation kinetics to the wild-type enzyme); C439A (mutant, shows similar inactivation kinetics to the wild-type enzyme)
Subunits: homotetramer
Cloning: expression in Escherichia coli cells
Application: medicine (PaBADH could be an antimicrobial target)
Names used: BADH; betaine aldehyde dehydrogenase; betaine aldehyde:NAD(P)+ oxidoreductase; PaBADH

Gao, C.; Han, B. Evolutionary and expression study of the aldehyde dehydrogenase (ALDH) gene superfamily in rice (Oryza sativa) (2009), Gene, 431, 86-94.
Organisms: Oryza sativa
Protein: BADH1 (O24174), BADH2 (Q84LK3)
Natural substrates and products: ALDH superfamily represents a group of enzymes that catalyze the oxidation of endogenous and exogenous aldehydes to the corresponding carboxylic acids
Cofactors: NAD+; NADP+
Localisation: mitochondrion
Source tissue: leaf
Molecular weight: 54600 Da; 54700 Da
Cloning: into the pGEM-T easy vector for sequencing
Names used: BADH (former name); betaine aldehyde dehydrogenase; OsALDH10-1; OsALDH10-2

Gonzalez-Segura, L.; Rudino-Pinera, E.; Munoz-Clares, R.A.; Horjales, E. The crystal structure of a ternary complex of betaine aldehyde dehydrogenase from Pseudomonas aeruginosa provides new insight into the reaction mechanism and shows a novel binding mode of the 2-phosphate of NADP+ and a novel cation binding site (2009), J. Mol. Biol., 385, 542-557.
Organisms: Pseudomonas aeruginosa
Protein: betB (Q9HTJ1)
Natural substrates and products: betaine aldehyde + NAD(P)+ + H2O => glycine betaine + NAD(P)H + H+
Substrates and products: betaine aldehyde + NAD+ + H2O => betaine + NADH + H+; betaine aldehyde + NADP+ + H2O => betaine + NADPH + H+
Cofactors: NAD+ (PaBADH uses NADP+ with the same efficiency as NAD+); NAD+ (BADH uses NAD+ with the same efficiency as NADP+); NADP+ (PaBADH uses NADP+ with the same efficiency as NAD+); NADP+ (BADH uses NADP+ with the same efficiency as NAD+)
Metals and ions: K+; K+ (the enzyme requires K+ ions for stability and possesses two K+ binding sites per subunit)
Subunits: homotetramer (x-ray crystallography)
Crystal structure: BADH in the presence of 2-mercaptoethanol, glycerol, NADP+ and 150 mM K+, hanging drop vapor diffusion method, using 85 mM HEPESNaOH, pH 7.5, 8.5% (v/v) isopropanol, 17% (w/v) polyethylene glycol 4000 and 15% (v/v) glycerol, at 18°C; the three dimensional structure of betaine aldehyde dehydrogenase, in complex with glycerol, NADP+ and K+ ions, is determined at 2.1 A resolution
Cloning: expressed in Escherichia coli; plasmid pCALbetB containing the full sequence of the gene betB that encodes PaBADH is used for the expression of the enzyme in Escherichia coli cells
Purification: by a two step procedure
Application: medicine (the enzyme could be a target for antibiotic design)
Names used: aldehyde dehydrogenase; BADH; betaine aldehyde dehydrogenase; betaine aldehyde: NAD(P)+ oxidoreductase; PaBADH

Yamada, N.; Promden, W.; Yamane, K.; Tamagake, H.; Hibino, T.; Tanaka, Y.; Takabe, T. Preferential accumulation of betaine uncoupled to choline monooxygenase in young leaves of sugar beet--importance of long-distance translocation of betaine under normal and salt-stressed conditions (2009), J. Plant Physiol., 166, 2058-2070.
Organisms: Beta vulgaris
Natural substrates and products: betaine aldehyde + NAD+ + H2O -> glycine betaine + NADH + H+
Cofactors: NAD+
Names used: BADH; betaine aldehyde dehydrogenase

Fitzgerald, T.L.; Waters, D.L.; Henry, R.J. Betaine aldehyde dehydrogenase in plants (2009), Plant Biol., 11, 119-130.
Organisms: Avena sativa, Beta vulgaris, Embryophyta, Hordeum vulgare, Oryza sativa, Pisum sativum, Zoysia tenuifolia
Natural substrates and products: betaine aldehyde + NAD(P)+ + H2O -> glycine betaine + NAD(P)H + H+ [Embryophyta]; betaine aldehyde + NAD+ + H2O -> glycine betaine + NADH + H+ [Beta vulgaris, Hordeum vulgare, Avena sativa, Oryza sativa, Zoysia tenuifolia]
Substrates and products: 3-aminopropionaldehyde + NAD+ + H2O -> ? [Beta vulgaris, Hordeum vulgare, Avena sativa, Oryza sativa, Zoysia tenuifolia]; 3-dimethylsulfoniopropionaldehyde + NAD+ + H2O -> ? [Oryza sativa]; 3-N-trimethylaminopropionaldehyde + NAD+ + H2O -> ? [Avena sativa, Zoysia tenuifolia]; 4-gamma-aminobutyraldehyde + NAD+ + H2O -> ? [Beta vulgaris, Hordeum vulgare, Pisum sativum, Avena sativa, Oryza sativa, Zoysia tenuifolia]; 4-guanidinobutyraldehyde + NAD+ + H2O -> ? [Hordeum vulgare, Pisum sativum]; 4-N-trimethylaminobutyraldehyde + NAD+ + H2O -> ? [Avena sativa, Zoysia tenuifolia]; various other C3-C6 amino acids [Oryza sativa]; N-acetyl-4-aminobutyraldehyde + NAD+ + H2O -> ? [Beta vulgaris]
Cofactors: NAD+ [Beta vulgaris, Hordeum vulgare, Pisum sativum, Avena sativa, Embryophyta, Oryza sativa, Zoysia tenuifolia]; NADP+ [Embryophyta]
Activators (+): salt stress, BADH1 [Oryza sativa]; salt stress, drought stress [Hordeum vulgare]; salt stress, drought stress, heat stress [Embryophyta]
Localisation: chloroplast [Embryophyta]; cytosol [Embryophyta]; cytosol (BADH2) [Hordeum vulgare]; peroxisome [Embryophyta, Oryza sativa]; peroxisome (BADH1) [Hordeum vulgare]
Names used: BADH [Beta vulgaris, Pisum sativum, Avena sativa, Embryophyta, Zoysia tenuifolia]; BADH1 [Hordeum vulgare, Oryza sativa]; BADH2 [Hordeum vulgare, Oryza sativa]; betaine aldehyde dehydrogenase [Beta vulgaris, Hordeum vulgare, Pisum sativum, Avena sativa, Embryophyta, Oryza sativa, Zoysia tenuifolia]

Zaldivar-Machorro, V.J.; Lopez-Ortiz, M.; Demare, P.; Regla, I.; Munoz-Clares, R.A. The disulfiram metabolites S-methyl-N,N-diethyldithiocarbamoyl sulfoxide and S-methyl-N,N-diethylthiocarbamoyl sulfone irreversibly inactivate betaine aldehyde dehydrogenase from Pseudomonas aeruginosa, both in vitro and in situ, and arrest bacterial grow (2011), Biochimie, 93, 286-295.
Organisms: Pseudomonas aeruginosa
Protein: betB (Q9HTJ1)
Substrates and products: betaine aldehyde + NAD(P)+ + H2O -> betaine + NAD(P)H + H+
Cofactors: NAD(P)+
Inhibitors (-): diethyldithiocarbamic acid does not inactivate the enzyme in vitro and in situ; S-methyl-N,N-diethyldithiocarbamoyl sulfone (most potent irreversible inhibition in vitro at 0.05 mM, but no inhibition in situ); S-methyl-N,N-diethyldithiocarbamoyl sulfoxide (irreversible inhibition); S-methyl-N,N-diethylthiocarbamoyl sulfone (irreversible inhibition); S-methyl-N,N-diethylthiocarbamoyl sulfoxide
Cloning: expressed in Escherichia coli
Names used: BADH; betaine aldehyde dehydrogenase; betaine aldehyde: NAD(P)+ oxidoreductase

Sakthivel, K.; Sundaram, R.M.; Shobha Rani, N.; Balachandran, S.M.; Neeraja, C.N. Genetic and molecular basis of fragrance in rice (2009), Biotechnol. Adv., 27, 468-473.
Organisms: Oryza sativa
Substrates and products: 4-aminobutyraldehyde + NAD+ + H2O -> 4-aminobutyric acid + NADH + H+
Cofactors: NAD+
Function: physiological function (the badh2 gene alone is not sufficient enough to explain the genetic and molecular basis of fragrance in rice)
Names used: BADH2; betaine aldehyde dehydrogenase 2

Mitsuya, S.; Yokota, Y.; Fujiwara, T.; Mori, N.; Takabe, T. OsBADH1 is possibly involved in acetaldehyde oxidation in rice plant peroxisomes (2009), FEBS Lett., 583, 3625-3629.
Organisms: Oryza sativa
Substrates and products: 3-aminopropionaldehyde + NAD+ + H2O -> 3-aminopropionic acid + NADH + H+; 3-N-trimethylaminopropionaldehyde + NAD+ + H2O -> 3-N-trimethylaminopropionate + NADH + H+; 4-aminobutanal + NAD+ + H2O -> 4-aminobutanoate + NADH; 4-N-trimethylaminobutyraldehyde + NAD+ + H2O -> 4-N-trimethylaminobutyrate + NADH + H+; acetaldehyde + NAD+ + H2O -> acetate + NADH + H+; betaine aldehyde + NAD+ + H2O -> betaine + NADH + H+; isozyme BADH1 catalyzes the oxidation of acetaldehyde efficiently, while the activity of isozyme BADH2 is extremely low
Cofactors: NAD+
KM: 0.0012 mM for 3-aminopropionaldehyde (isozyme BADH2, pH and temperature not specified in the publication); 0.0078 mM for 4-N-trimethylaminobutyraldehyde (isozyme BADH1, pH and temperature not specified in the publication); 0.017 mM for 3-aminopropionaldehyde (isozyme BADH1, pH and temperature not specified in the publication); 0.035 mM for 3-N-trimethylaminopropionaldehyde (isozyme BADH1, pH and temperature not specified in the publication); 0.041 mM for 4-N-trimethylaminobutyraldehyde (isozyme BADH2, pH and temperature not specified in the publication); 0.13 mM for acetaldehyde (isozyme BADH1, pH and temperature not specified in the publication); 0.17 mM for acetaldehyde (isozyme BADH2, pH and temperature not specified in the publication); 0.23 mM for Betaine aldehyde (isozyme BADH2, pH and temperature not specified in the publication); 0.34 mM for 3-N-trimethylaminopropionaldehyde (isozyme BADH2, pH and temperature not specified in the publication); 2.6 mM for Betaine aldehyde (isozyme BADH1, pH and temperature not specified in the publication)
Function: physiological function (BADH1 is possibly involved in acetaldehyde oxidation in rice plant peroxisomes)
Expression: down-regulated (the expression of isozymes BADH1 and BADH2 is decreased by the submerged treatment and recovered to control (0 h) level after re-aeration)
Localisation: peroxisome
Source tissue: leaf
Molecular weight: 55000 Da (about 55000 Da, isozymes BADH1 and BADH2, SDS-PAGE)
Cloning: expressed in Escherichia coli strain BL21
Names used: BADH1 (isozyme); BADH2 (isozyme); betaine aldehyde dehydrogenase 1

Kovach, M.J.; Calingacion, M.N.; Fitzgerald, M.A.; McCouch, S.R. The origin and evolution of fragrance in rice (Oryza sativa L.) (2009), Proc. Natl. Acad. Sci. USA, 106, 14444-14449.
Organisms: Oryza sativa
Protein: cultivars Japonica and Indica
Function: physiological function (betaine aldehyde dehydrogenase gene BADH2 is associated with the fragrant phenotype in rice)
Names used: BADH2; betaine aldehyde dehydrogenase

Kuaprasert, B.; Silprasit, K.; Horata, N.; Khunrae, P.; Wongpanya, R.; Boonyalai, N.; Vanavichit, A.; Choowongkomon, K. Purification, crystallization and preliminary X-ray analysis of recombinant betaine aldehyde dehydrogenase 2 (OsBADH2), a protein involved in jasmine aroma, from Thai fragrant rice (Oryza sativa L.) (2011), Acta Crystallogr. Sect. F, 67, 1221-1223.
Organisms: Oryza sativa
Protein: Thai fragrant rice
Natural substrates and products: 4-aminobutyraldehyde + NAD+ + H2O -> 4-aminobutyric acid + NADH + H+
Cofactors: NAD+
Function: metabolism (betaine aldehyde dehydrogenase 2 is a key enzyme in the synthesis of fragrance aroma compounds. The extremely low activity of the enzyme in catalyzing the oxidation of acetaldehyde is crucial for the accumulation of the volatile compound 2-acetyl-1-pyrroline in fragrant rice)
Crystal structure: microbatch method, in the presence of NAD+, using 0.1 M HEPES pH 7.4, 24% (w/v) PEG 4000 and 0.2 M ammonium chloride
Cloning: expressed in Escherichia coli BL21(DE3) cells
Purification: Ni Sepharose affinity column chromatography, and gel filtration
Names used: BADH2; betaine aldehyde dehydrogenase 2; betaine aldehyde:NAD(P)+ oxidoreductase

Diaz-Sanchez, A.; Gonzalez-Segura, L.; Rudino-Pinera, E.; Lira-Rocha, A.; Torres-Larios, A.; Munoz-Clares, R. Novel NADPH-cysteine covalent adduct found in the active site of an aldehyde dehydrogenase (2011), Biochem. J., 439, 443-452.
Organisms: Pseudomonas aeruginosa
Protein: betB (Q9HTJ1)
Natural substrates and products: betaine aldehyde + NAD+ + H2O => glycine betaine + NADH + H+; betaine aldehyde + NADP+ + H2O => glycine betaine + NADPH + H+
Cofactors: NAD+ (the enzyme can use NADP+ with similar efficiency to NAD+); NADP+ (the enzyme can use NADP+ with similar efficiency to NAD+)
Inhibitors (-): NAD(P)H (reversible inactivation)
Variants: C286A (mutant with reduced reactivity)
Crystal structure: native and mutant enzyme C286A in complex with NADPH, hanging drop vapor diffusion method, using 85 mM HEPES/NaOH buffer, pH 7.5, 8.5% (v/v) propan-2-ol, 17% (w/v) PEG 4000, and 15% (v/v) glycerol
Cloning: expressed in Escherichia coli
Names used: BADH

Fu, X.; Khan, E.; Hu, S.; Fan, Q.; Liu, J. Overexpression of the betaine aldehyde dehydrogenase gene from Atriplex hortensis enhances salt tolerance in the transgenic trifoliate orange (Poncirus trifoliata L. Raf.) (2011), Environ. Exp. Bot., 74, 106-113.
Organisms: Atriplex hortensis
Function: physiological function (overexpression of the betaine aldehyde dehydrogenase gene in transgenic trifoliate orange enhances salt stress tolerance and leads to accumulation of higher levels of glycine betaine)
Cloning: expressed in trifoliate orange Poncirus trifoliata by Agrobacterium-mediated transformation
Names used: BADH

Liu, J.; Zeng, H.; Li, X.; Xu, L.; Wang, Y.; Tang, W.; Han, L. Isolation and characterization of the betaine aldehyde dehydrogenase gene in Ophiopogon japonicus (2010), Open Biotechnol. J., 4, 18-25.
Organisms: Ophiopogon japonicus
Protein: BADH (Q153G6)
Natural substrates and products: betaine aldehyde + NAD+ + H2O -> glycine betaine + NADH + H+
Cofactors: NAD+
Function: physiological function (the enzyme plays a role in salt (400 mM NaCl) and other osmotic stresses tolerance)
Source tissue: leaf
Cloning: expressed in Nicotiana tabacum
Names used: BADH

Missihoun, T.D.; Schmitz, J.; Klug, R.; Kirch, H.H.; Bartels, D. Betaine aldehyde dehydrogenase genes from Arabidopsis with different sub-cellular localization affect stress responses (2011), Planta, 233, 369-382.
Organisms: Arabidopsis thaliana
Protein: ALDH10A8 (Q9S795), ALDH10A9 (Q9STS1) (ALDH10A8 (Q9S795): ecotype Col-0; ALDH10A9 (Q9STS1): ecotype Col-0)
Natural substrates and products: 3-aminopropionaldehyde + NAD+ + H2O -> 3-aminopropionate + NADH + H+; 4-aminobutyraldehyde + NAD+ + H2O -> 4-aminobutyric acid + NADH + H+; betaine aldehyde + NAD+ + H2O -> betaine + NADH + H+
Cofactors: NAD+
KM: 1.1 mM for 4-Aminobutyraldehyde (in 100 mM sodium diphosphate pH 8.0, at 22°C); 3.7 mM for 3-aminopropionaldehyde (in 100 mM sodium diphosphate pH 8.0, at 22°C); 6.81 mM for Betaine aldehyde (in 100 mM sodium diphosphate pH 8.0, at 22°C)
Function: physiological function (ALDH10A8 serves as detoxification enzyme controlling the level of aminoaldehydes, which are produced in cellular metabolism under stress conditions); physiological function (LDH10A9 serves as detoxification enzymes controlling the level of aminoaldehydes, which are produced in cellular metabolism under stress conditions)
Expression: up-regulated (the ALDH10A8 gene is weakly induced by abscisic acid, salt, chilling (4°C), methyl viologen and dehydration); up-regulated (the ALDH10A9 gene is weakly induced by abscisic acid, salt, chilling (4°C), methyl viologen and dehydration)
Localisation: leucoplast; peroxisome
Cloning: expressed in Escherichia coli BL21(DE3) cells
Purification: His-Tag affinity chromatography
Names used: ALDH10A8; ALDH10A9; BADH

Fan, W.; Zhang, M.; Zhang, H.; Zhang, P. Improved tolerance to various abiotic stresses in transgenic sweet potato (Ipomoea batatas) expressing spinach betaine aldehyde dehydrogenase (2012), PLoS ONE, 7, e37344.
Organisms: Spinacia oleracea
Substrates and products: betaine aldehyde + NAD+ + H2O -> betaine + NADH + H+
Function: physiological function (expression of the BADH gene in sweet potato increases enzyme activity and glycine betaine in these transgenic sweet potato plants, which subsequently improves their tolerance to multiple abiotic stresses including salt, oxidative stress, and low temperature by induction or activation reactive oxygen species scavenging and the accumulation of proline)
Localisation: chloroplast
Source tissue: leaf
Cloning: expressed in Ipomoea batatas cultivar Sushu-2 via Agrobacterium-mediated transformation
Names used: BADH

Rosas-Rodriguez, J.A.; Figueroa-Soto, C.G.; Valenzuela-Soto, E.M. Inhibition of porcine kidney betaine aldehyde dehydrogenase by hydrogen peroxide (2010), Redox Rep., 15, 282-287.
Organisms: Sus scrofa
Natural substrates and products: betaine aldehyde + NAD+ + H2O -> betaine + NADH + H+
Cofactors: NAD+
Inhibitors (-): H2O2 (more than 50% inhibition at 0.1 mM H2O2, noncompetitive inhibition with respect to NAD+ or to betaine aldehyde at saturating concentrations of the other substrate at pH 7.0 or 8.0)
Source tissue: kidney

Halavaty, A.S.; Rich, R.L.; Chen, C.; Joo, J.C.; Minasov, G.; Dubrovska, I.; Winsor, J.R.; Myszka, D.G.; Duban, M.; Shuvalova, L.; Yakunin, A.F.; Anderson, W.F. Structural and functional analysis of betaine aldehyde dehydrogenase from Staphylococcus aureus (2015), Acta Crystallogr. Sect. D, 71, 1159-1175.
Organisms: Staphylococcus aureus
Protein: betB (Q9L4P8)
Natural substrates and products: betaine aldehyde + NAD+ + H2O -> betaine + NADH + H+
Substrates and products: betaine aldehyde + NADP+ + H2O -> betaine + NADPH + H+ (the enzyme is also active with NADP+, but the NAD-supported activity is at least 10times higher)
Cofactors: NAD+ (the enzyme is also active with NADP+, but the NAD-supported activity is at least 10times higher); NADP+ (the enzyme is also active with NADP+, but the NAD-supported activity is at least 10times higher)
Activators (+): KCl (maximum activity at 0.5 M); NaCl (maximum activity at 0.5 M)
Inhibitors (-): Betaine aldehyde (strongly inhibited by betaine aldehyde at concentrations of more than 0.15 mM)
Ki: 0.34 mM for Betaine aldehyde (at pH 8.0 and 30°C)
KM: 0.17 mM for Betaine aldehyde (at pH 8.0 and 30°C); 0.43 mM for NAD+ (at pH 8.0 and 30°C); 2.26 mM for NADP+ (at pH 8.0 and 30°C)
kcat: 0.56 s-1 for NADP+ (at pH 8.0 and 30°C); 6.18 s-1 for NAD+ (at pH 8.0 and 30°C); 11 s-1 for Betaine aldehyde (at pH 8.0 and 30°C)
Variants: G234S (the mutant shows increased activity and reduced substrate inhibition compared to the wild type enzyme)
Subunits: homotetramer (4 * 60000, SDS-PAGE)
Molecular weight: 60000 Da (4 * 60000, SDS-PAGE); 215000 Da (gel filtration)
pH optimum: 8
Crystal structure: sitting drop vapor diffusion method, using 200 mM MgCl2,100 mM Tris pH 8.5, 20% (w/v) PEG 8000
Cloning: expressed in Escherichia coli BL21(DE3)/pMAGIC cells
Purification: Ni-NTA column chromatography and Superdex 200 gel filtration
Names used: BADH; SACOL2628

Chen, C.; Joo, J.C.; Brown, G.; Stolnikova, E.; Halavaty, A.S.; Savchenko, A.; Anderson, W.F.; Yakunin, A.F. Structure-based mutational studies of substrate inhibition of betaine aldehyde dehydrogenase BetB from Staphylococcus aureus (2014), Appl. Environ. Microbiol., 80, 3992-4002.
Organisms: Staphylococcus aureus
Natural substrates and products: betaine aldehyde + NAD+ + H2O => betaine + NADH + 2 H+
Cofactors: NAD+ (the enzyme can use both NAD+ and NADP+ as cofactors, but the NAD+-dependent activity is at least 10 times higher); NADP+ (the enzyme can use both NAD+ and NADP+ as cofactors, but the NAD+-dependent activity is at least 10 times higher)
Inhibitors (-): Betaine aldehyde (substrate inhibition at concentrations of betaine aldehyde as low as 0.15 mM)
Ki: 0.34 mM for Betaine aldehyde (pH and temperature not specified in the publication)
KM: 0.11 mM for Betaine aldehyde (mutant enzyme G234T, at pH 8.0 and 30°C); 0.12 mM for Betaine aldehyde (mutant enzyme G234A, at pH 8.0 and 30°C); 0.12 mM for NAD+ (mutant enzyme G234S, at pH 8.0 and 30°C); 0.17 mM for Betaine aldehyde (wild type enzyme, at pH 8.0 and 30°C); 0.17 mM for Betaine aldehyde (mutant enzyme G234S, at pH 8.0 and 30°C); 0.26 mM for NAD+ (wild type enzyme, at pH 8.0 and 30°C); 0.26 mM for Betaine aldehyde (mutant enzyme H448F, at pH 8.0 and 30°C); 0.27 mM for NAD+ (mutant enzyme V288D, at pH 8.0 and 30°C); 0.3 mM for NAD+ (mutant enzyme G234T, at pH 8.0 and 30°C); 0.34 mM for NAD+ (mutant enzyme H448F/Y450L, at pH 8.0 and 30°C); 0.38 mM for NAD+ (mutant enzyme W456H, at pH 8.0 and 30°C); 0.41 mM for NAD+ (mutant enzyme S290T, at pH 8.0 and 30°C); 0.42 mM for NAD+ (mutant enzyme H448F, at pH 8.0 and 30°C); 0.43 mM for NAD+ (mutant enzyme P449M/Y450L, at pH 8.0 and 30°C); 0.57 mM for Betaine aldehyde (mutant enzyme H448F/P449M, at pH 8.0 and 30°C); 0.68 mM for NAD+ (mutant enzyme Q162M, at pH 8.0 and 30°C); 0.71 mM for NAD+ (mutant enzyme L161M7Q162M, at pH 8.0 and 30°C); 0.91 mM for Betaine aldehyde (mutant enzyme Q162M, at pH 8.0 and 30°C); 1.01 mM for NAD+ (mutant enzyme Y450L, at pH 8.0 and 30°C); 1.12 mM for NAD+ (mutant enzyme G234A, at pH 8.0 and 30°C); 1.12 mM for NAD+ (mutant enzyme H448F/P449M, at pH 8.0 and 30°C); 1.18 mM for Betaine aldehyde (mutant enzyme H448F/Y450L, at pH 8.0 and 30°C); 1.92 mM for Betaine aldehyde (mutant enzyme Y450L, at pH 8.0 and 30°C); 1.94 mM for Betaine aldehyde (mutant enzyme P449M/Y450L, at pH 8.0 and 30°C); 2.16 mM for Betaine aldehyde (mutant enzyme L161M7Q162M, at pH 8.0 and 30°C); 3.42 mM for NAD+ (mutant enzyme H448F/P449M/Y450L, at pH 8.0 and 30°C); 4.61 mM for Betaine aldehyde (mutant enzyme H448F/P449M/Y450L, at pH 8.0 and 30°C); 4.76 mM for Betaine aldehyde (mutant enzyme V288D, at pH 8.0 and 30°C); 13.8 mM for Betaine aldehyde (mutant enzyme S290T, at pH 8.0 and 30°C); 14.8 mM for Betaine aldehyde (mutant enzyme W456H, at pH 8.0 and 30°C)
kcat: 0.1 s-1 for Betaine aldehyde (mutant enzyme G234T, at pH 8.0 and 30°C); 0.25 s-1 for Betaine aldehyde (mutant enzyme V288D, at pH 8.0 and 30°C); 0.94 s-1 for Betaine aldehyde (mutant enzyme H448F, at pH 8.0 and 30°C); 1.09 s-1 for Betaine aldehyde (mutant enzyme H448F/Y450L, at pH 8.0 and 30°C); 1.14 s-1 for Betaine aldehyde (mutant enzyme G234A, at pH 8.0 and 30°C); 1.35 s-1 for Betaine aldehyde (mutant enzyme Y450L, at pH 8.0 and 30°C); 1.63 s-1 for Betaine aldehyde (mutant enzyme S290T, at pH 8.0 and 30°C); 1.8 s-1 for Betaine aldehyde (mutant enzyme H448F/P449M/Y450L, at pH 8.0 and 30°C); 1.87 s-1 for Betaine aldehyde (mutant enzyme P449M/Y450L, at pH 8.0 and 30°C); 2.92 s-1 for Betaine aldehyde (mutant enzyme G234S, at pH 8.0 and 30°C); 3.2 s-1 for Betaine aldehyde (mutant enzyme W456H, at pH 8.0 and 30°C); 4.06 s-1 for Betaine aldehyde (mutant enzyme H448F/P449M, at pH 8.0 and 30°C); 4.46 s-1 for Betaine aldehyde (mutant enzyme L161M7Q162M, at pH 8.0 and 30°C); 9.9 s-1 for Betaine aldehyde (mutant enzyme Q162M, at pH 8.0 and 30°C); 11 s-1 for Betaine aldehyde (wild type enzyme, at pH 8.0 and 30°C)
kcat/KM: 0.053 mM-1 s-1 for Betaine aldehyde (mutant enzyme V288D, at pH 8.0 and 30°C); 0.12 mM-1 s-1 for Betaine aldehyde (mutant enzyme S290T, at pH 8.0 and 30°C); 0.22 mM-1 s-1 for Betaine aldehyde (mutant enzyme W456H, at pH 8.0 and 30°C); 0.39 mM-1 s-1 for Betaine aldehyde (mutant enzyme H448F/P449M/Y450L, at pH 8.0 and 30°C); 0.7 mM-1 s-1 for Betaine aldehyde (mutant enzyme Y450L, at pH 8.0 and 30°C); 0.91 mM-1 s-1 for Betaine aldehyde (mutant enzyme G234T, at pH 8.0 and 30°C); 0.92 mM-1 s-1 for Betaine aldehyde (mutant enzyme H448F/Y450L, at pH 8.0 and 30°C); 0.96 mM-1 s-1 for Betaine aldehyde (mutant enzyme P449M/Y450L, at pH 8.0 and 30°C); 2.06 mM-1 s-1 for Betaine aldehyde (mutant enzyme L161M7Q162M, at pH 8.0 and 30°C); 3.62 mM-1 s-1 for Betaine aldehyde (mutant enzyme H448F, at pH 8.0 and 30°C); 7.12 mM-1 s-1 for Betaine aldehyde (mutant enzyme H448F/P449M, at pH 8.0 and 30°C); 9.5 mM-1 s-1 for Betaine aldehyde (mutant enzyme G234A, at pH 8.0 and 30°C); 10.9 mM-1 s-1 for Betaine aldehyde (mutant enzyme Q162M, at pH 8.0 and 30°C); 17.2 mM-1 s-1 for Betaine aldehyde (mutant enzyme G234S, at pH 8.0 and 30°C); 64.7 mM-1 s-1 for Betaine aldehyde (wild type enzyme, at pH 8.0 and 30°C)
Variants: G234A (the mutant with reduced catalytic efficiency demonstrates reduced substrate inhibition with betaine aldehyde compared to the wild type enzyme); G234S (the mutant with reduced catalytic efficiency demonstrates reduced substrate inhibition with betaine aldehyde compared to the wild type enzyme); G234T (the mutant with reduced catalytic efficiency demonstrates reduced substrate inhibition with betaine aldehyde compared to the wild type enzyme); H448F (the mutant with reduced catalytic efficiency demonstrates reduced substrate inhibition with betaine aldehyde compared to the wild type enzyme); H448F/P449M (the mutant with reduced catalytic efficiency demonstrates reduced substrate inhibition with betaine aldehyde compared to the wild type enzyme); H448F/P449M/Y450L (the mutant with reduced catalytic efficiency demonstrates reduced substrate inhibition with betaine aldehyde compared to the wild type enzyme); H448F/Y450L (the mutant demonstrates a complete loss of substrate inhibition); L161M/Q162M (the mutant with reduced catalytic efficiency demonstrates reduced substrate inhibition with betaine aldehyde compared to the wild type enzyme); P449M/Y450L (the mutant with reduced catalytic efficiency demonstrates reduced substrate inhibition with betaine aldehyde compared to the wild type enzyme); Q162M (the mutant with reduced catalytic efficiency demonstrates reduced substrate inhibition with betaine aldehyde compared to the wild type enzyme); S290T (the mutant with reduced catalytic efficiency demonstrates reduced substrate inhibition with betaine aldehyde compared to the wild type enzyme); V288D (the mutant with reduced catalytic efficiency demonstrates reduced substrate inhibition with betaine aldehyde compared to the wild type enzyme); W456H (the mutant with reduced catalytic efficiency demonstrates reduced substrate inhibition with betaine aldehyde compared to the wild type enzyme); Y450L (the mutant with reduced catalytic efficiency demonstrates reduced substrate inhibition with betaine aldehyde compared to the wild type enzyme)
Cloning: expressed in Escherichia coli BL21(DE3) Gold cells
Purification: Ni-NTA column chromatography
Names used: BADH; BetB

Zarate-Romero, A.; Murillo-Melo, D.S.; Mujica-Jimenez, C.; Montiel, C.; Munoz-Clares, R.A. Reversible, partial inactivation of plant betaine aldehyde dehydrogenase by betaine aldehyde: mechanism and possible physiological implications (2016), Biochem. J., 473, 873-885.
Organisms: Spinacia oleracea
Natural substrates and products: betaine aldehyde + NAD+ + H2O => betaine + NADH + 2 H+
Cofactors: NAD+
Inhibitors (-): Betaine aldehyde (the enzyme is reversibly and partially inactivated by betaine aldehyde in the absence of NAD+ in a time- and concentration-dependent mode)
Variants: A441C (the mutant demonstrates reduced substrate inhibition by betaine aldehyde); A441I (the mutant demonstrates reduced substrate inhibition by betaine aldehyde); C450S (the mutant is not inhibited by betaine aldehyde)
Names used: ALDH10; BADH

Munoz-Clares, R.A.; Riveros-Rosas, H.; Garza-Ramos, G.; Gonzalez-Segura, L.; Mujica-Jimenez, C.; Julian-Sanchez, A. Exploring the evolutionary route of the acquisition of betaine aldehyde dehydrogenase activity by plant ALDH10 enzymes: implications for the synthesis of the osmoprotectant glycine betaine (2014), BMC Plant Biol., 14, 149.
Organisms: Spinacia oleracea
Protein: BADH (P17202)
Natural substrates and products: betaine aldehyde + NAD+ + H2O -> betaine + NADH + 2 H+
Cofactors: NAD+
KM: 0.0028 mM for NAD+ (mutant enzyme A441I, at pH 8.0 and 30°C); 0.0064 mM for NAD+ (mutant enzyme A441V, at pH 8.0 and 30°C); 0.014 mM for NAD+ (mutant enzyme A441C, at pH 8.0 and 30°C); 0.018 mM for NAD+ (mutant enzyme A441F, at pH 8.0 and 30°C); 0.022 mM for NAD+ (wild type enzyme, at pH 8.0 and 30°C); 0.024 mM for NAD+ (mutant enzyme A441T, at pH 8.0 and 30°C); 0.029 mM for NAD+ (mutant enzyme A441S, at pH 8.0 and 30°C); 0.09 mM for Betaine aldehyde (mutant enzyme A441C, at pH 8.0 and 30°C); 0.098 mM for Betaine aldehyde (wild type enzyme, at pH 8.0 and 30°C); 0.119 mM for Betaine aldehyde (mutant enzyme A441S, at pH 8.0 and 30°C); 0.18 mM for Betaine aldehyde (mutant enzyme A441T, at pH 8.0 and 30°C); 0.512 mM for Betaine aldehyde (mutant enzyme A441V, at pH 8.0 and 30°C); 0.605 mM for Betaine aldehyde (mutant enzyme A441F, at pH 8.0 and 30°C); 1.791 mM for Betaine aldehyde (mutant enzyme A441I, at pH 8.0 and 30°C)
kcat: 0.29 s-1 for Betaine aldehyde (mutant enzyme A441F, at pH 8.0 and 30°C); 0.39 s-1 for NAD+ (mutant enzyme A441F, at pH 8.0 and 30°C); 0.51 s-1 for NAD+ (mutant enzyme A441V, at pH 8.0 and 30°C); 0.54 s-1 for Betaine aldehyde (mutant enzyme A441V, at pH 8.0 and 30°C); 0.68 s-1 for NAD+ (mutant enzyme A441I, at pH 8.0 and 30°C); 0.74 s-1 for Betaine aldehyde (mutant enzyme A441I, at pH 8.0 and 30°C); 2.2 s-1 for NAD+ (mutant enzyme A441C, at pH 8.0 and 30°C); 2.39 s-1 for NAD+ (mutant enzyme A441T, at pH 8.0 and 30°C); 2.64 s-1 for Betaine aldehyde (mutant enzyme A441T, at pH 8.0 and 30°C); 2.99 s-1 for Betaine aldehyde (mutant enzyme A441C, at pH 8.0 and 30°C); 3.27 s-1 for NAD+ (mutant enzyme A441S, at pH 8.0 and 30°C); 3.29 s-1 for Betaine aldehyde (mutant enzyme A441S, at pH 8.0 and 30°C); 3.36 s-1 for Betaine aldehyde (wild type enzyme, at pH 8.0 and 30°C); 4.25 s-1 for NAD+ (wild type enzyme, at pH 8.0 and 30°C)
kcat/KM: 0.41 mM-1 s-1 for Betaine aldehyde (mutant enzyme A441I, at pH 8.0 and 30°C); 0.48 mM-1 s-1 for Betaine aldehyde (mutant enzyme A441F, at pH 8.0 and 30°C); 1.1 mM-1 s-1 for Betaine aldehyde (mutant enzyme A441V, at pH 8.0 and 30°C); 15 mM-1 s-1 for Betaine aldehyde (mutant enzyme A441T, at pH 8.0 and 30°C); 22 mM-1 s-1 for NAD+ (mutant enzyme A441F, at pH 8.0 and 30°C); 28 mM-1 s-1 for Betaine aldehyde (mutant enzyme A441S, at pH 8.0 and 30°C); 33 mM-1 s-1 for Betaine aldehyde (mutant enzyme A441C, at pH 8.0 and 30°C); 35 mM-1 s-1 for Betaine aldehyde (wild type enzyme, at pH 8.0 and 30°C); 80 mM-1 s-1 for NAD+ (mutant enzyme A441V, at pH 8.0 and 30°C); 100 mM-1 s-1 for NAD+ (mutant enzyme A441T, at pH 8.0 and 30°C); 114 mM-1 s-1 for NAD+ (mutant enzyme A441S, at pH 8.0 and 30°C); 179 mM-1 s-1 for NAD+ (mutant enzyme A441C, at pH 8.0 and 30°C); 195 mM-1 s-1 for NAD+ (wild type enzyme, at pH 8.0 and 30°C); 243 mM-1 s-1 for NAD+ (mutant enzyme A441I, at pH 8.0 and 30°C)
Variants: A441C (the mutant exhibited almost wild type activity with betaine aldehyde); A441F (the mutant shows no activity with betaine aldehyde); A441I (the mutant shows no activity with betaine aldehyde); A441S (the mutant exhibits slightly reduced activity with betaine aldehyde); A441T (the mutant exhibits clearly reduced activity with betaine aldehyde); A441V (the mutant shows no activity with betaine aldehyde)
Names used: ALD10; BADH

Delgado-Gaytan, M.F.; Rosas-Rodriguez, J.A.; Yepiz-Plascencia, G.; Figueroa-Soto, C.G.; Valenzuela-Soto, E.M. Cloning and molecular characterization of the betaine aldehyde dehydrogenase involved in the biosynthesis of glycine betaine in white shrimp (Litopenaeus vannamei) (2017), Chem. Biol. Interact., 276, 65-74.
Organisms: Penaeus vannamei
Protein: A0A0K1L4Z2
Natural substrates and products: betaine aldehyde + NAD+ + H2O => betaine + NADH + 2 H+
Cofactors: NAD+
Subunits: x * 54150, calculated from amino acid sequence
Molecular weight: 54150 Da
pI: 5.4 (calculated from amino acid sequence)
Names used: BADH

Delgado-Gaytan, M.F.; Hernandez-Palomares, M.L.; Sonanez-Organis, J.G.; Muhlia-Almazan, A.; Sanchez-Paz, A.; Stephens-Camacho, N.A.; Valenzuela-Soto, E.M.; Rosas-Rodriguez, J.A. Molecular characterization and organ-specific expression of the gene that encodes betaine aldehyde dehydrogenase from the white shrimp Litopenaeus vannamei in response to osmotic stress (2015), Comp. Biochem. Physiol. B, 189, 40-46.
Organisms: Penaeus vannamei
Protein: A0A0K1L4Z2
Natural substrates and products: betaine aldehyde + NAD+ + H2O -> betaine + NADH + 2 H+
Cofactors: NAD+
Function: physiological function (the enzyme is involved in the cellular response of crustaceans to variations in environmental salinity)
Expression: down-regulated (mRNA expression in muscle decreases 4fold and 15fold after 7 days at low and high salinity, respectively); up-regulated (mRNA expression increases 2-3fold in the hepatopancreas and gills after 7 days of osmotic variation)
Source tissue: gill; hepatopancreas (highest expression); muscle
Names used: BADH; betaine aldehyde: NAD(P)+ oxidoreductase